# CCDC146
Organism: Homo sapiens
Identifier: Q8IYE0
Protein name: Coiled-coil domain-containing protein 146

Regulation collected from pathway and interaction resources:
- AR (Androgen receptor) regulates transcription of CCDC146 [HTRIdb; PMID 20610535]
- FOXP3 (Forkhead box protein P3) regulates transcription of CCDC146 [HTRIdb; PMID 20554955]
- Binding partners, no direction known: GMNN [HINT, HuRI, IntAct; PMID 33961781, 25416956, 31515488, 32296183]; KRT38 [HuRI, IntAct; PMID 25416956, 29892012, 32296183]

Intercellular roles and location: intracellular